# Aprotinin (adrenocorticotropin)

Organism: not recorded

## Function
Corticotropin (ACTH or adrenocorticotropic hormone) is a polypeptide hormone produced and secreted by the pituitary gland. It is an important player in the hypothalamic-pituitary-adrenal axis.